1-Methoxypyrene-6,7-oxide (cpd19528) in ModelSEED biochemistry

formula C17H12O2, charge 0, mass 248.0; SMILES COc1ccc2ccc3c4c(ccc1c24)=CC1OC31; InChIKey NKUNJGBFRAVFHT-UHFFFAOYSA-N

KEGG C18262

Formed in:
- O2 + 2 H+ + 1-Methoxypyrene => H2O + 1-Methoxypyrene-6,7-oxide (rxn16040, EC 1.14.-.-)
Consumed in:
- 1-Methoxypyrene-6,7-oxide <=> 1-Hydroxy-6-methoxypyrene (rxn16041)